MDK oncogenic signaling network
Significance of Midkine Signaling in Women’s Cancers: Novel Biomarker and Therapeutic Target. Emily J. Aller, et al. Int J Mol Sci. 2025 May;26(10). PMC12112249, F2

MDK oncogenic signaling network. (A) MDK signaling facilitates tumor growth by modulating many signaling pathways, including the activation of STAT3, ERK, AKT, MAPK, β-catenin, Hippo/Yap, and AMPKα. The MDK signaling axis facilitates cell survival, augments stemness, and suppresses apoptosis. The upward arrow (↑) denotes an increase, while the downward arrow (↓) signifies a decrease in signaling pathway activity. (B) MDK signaling also affects angiogenesis and lymphangiogenesis. (C) MDK signaling also influences tumor microenvironments by regulating the functions of macrophages, neutrophils, and T lymphocytes. ALK, anaplastic lymphoma kinase; AMPK, AMP-activated protein kinase; GPC2, glypican-2; HO, heme oxidase; IRS, insulin receptor substrate; LRP1, low-density lipoprotein receptor-related protein 1; NCL, nucleolin; PTPζ, protein tyrosine phosphatase ζ; SORL1, sortilin-related receptor 1; SDC3, syndecan 3; SDC4, syndecan 4

Possible Homo sapiens genes, matched automatically to the figure's text: ALK, GPC2, NOTCH2, KRAS, JAK2, MTOR, LRP1, NUCLEOLIN, STAT3, CTNNB1, NOS2, SDC4
